MNXR155036: (9Z)-octadecenoyl-l-carnitine:carnitine antiport (Cytosol to mitochondira)

Reaction: (R)-carnitine [side 1] + Octadecenoyl carnitine [side 2] = (R)-carnitine [side 2] + Octadecenoyl carnitine [side 1]
Mass and charge balanced. Transport between compartments.
Compounds:
- (R)-carnitine (MNXM1105737; chebi:16347), C7H15NO3, charge 0, SMILES C[N+](C)(C)C[C@H](O)CC(=O)[O-]
- Octadecenoyl carnitine (MNXM8956; biggM:odecrn), C25H47NO4, charge 0, SMILES CCCCCCCCC=CCCCCCCCC(=O)O[C@@H](CC(=O)[O-])C[N+](C)(C)C

The same reaction in each source database:
- BiGG CARN1819Zt_m ((9Z)-octadecenoyl-l-carnitine:carnitine antiport (Cytosol to mitochondira)): L-Carnitine [cytosol] + Octadecenoyl carnitine [mitochondrion] = L-Carnitine [mitochondrion] + Octadecenoyl carnitine [cytosol]
- BiGG HMR_2821 (HMR 2821): Octadecenoyl carnitine [cytosol] + L-Carnitine [endoplasmic reticulum] = L-Carnitine [cytosol] + Octadecenoyl carnitine [endoplasmic reticulum]
